SynGO synapse annotation of Calb1
Organism: Mus musculus
Type: Gene Ontology causal activity model
Rationale: The paper elegantly characterized the role of calbindin as a Ca2+ buffer at the presynaptic compartment of multipolar bursting interneurons in the mouse neocortex. Paired whole cell recordings of presynaptic interneurons synapsing on pyramidal cells in layer 2/3 were made. In WT pairs, paired-pulse facilitation of the IPSPs is seen when two depolarizations are given with a 10 Hz frequency (Fig 2A left). After a long recordings, the first IPSC is increased in amplitude and the PPF is reduced (Figure 2A right and 2B left). In calbindin KOs, the first IPSC amplitude is increased already at the start of the recordings, the initial PPF is reduced (2C left and 2B right), and there is no change following long recordings (2B left). These data suggest that in WT cells, a Ca2+ buffer in the presynapse limits the size of the first IPSC and leads to a strong PPF. During the long recordings the buffer is washed out into the recording electrode, the first IPSC amplitudes increases in size and the PPF is reduced. Figure 2C (right) shows that calbindin loading in the presynaptic compartment of the knockout interneuron reduces the amplitude of first IPSP and restores facilitation. There is little effect of the loading in WT synapses. Figure 3 A and B show similar effects on the initial IPSC amplitude and on the PPR when loading a WT terminal where the endogenous Ca2+ buffer has been washed out with the fast Ca2+-buffer BAPTA. Taken together, these data demonstrate a role for calbindin as a Ca2+ buffer regulating presynaptic Ca2+ concentrations, basal release probability and short-term synaptic plasticity at the presynapse of interneurons. In figure 5 and 6 similar effects are documented in CA3 mossy fiber calbindin KO synapses.. Experimental description: 'Electrophysiology: hippocampal slices of 250 μm thickness were prepared from the brains of 14-day-old C57Bl6 and CB knockout (Klapstein et al. 1998) mice killed by decapitation.'

Annotated activities:
1. calcium ion binding involved in regulation of presynaptic cytosolic calcium ion concentration, enabled by Calb1 [electrophysiology assay, knockout: PMID 12691666]
   occurs in: hippocampal mossy fiber to CA3 synapse [PMID 12691666]

2. calcium ion binding involved in regulation of presynaptic cytosolic calcium ion concentration, enabled by Calb1 [electrophysiology assay, knockout: PMID 12691666]
   occurs in: glutamatergic synapse (part of hippocampal formation) [PMID 12691666]

3. calcium ion binding involved in regulation of presynaptic cytosolic calcium ion concentration, enabled by Calb1 [electrophysiology assay, knockout: PMID 12691666]
   occurs in: GABA-ergic synapse (part of neocortex) [PMID 12691666]

Gene products: Calb1